Candidate Homo sapiens genes, from OCR of the figure and alias matching: KISS1, CD4, KISS1R, NELFCD, RELA, SYT1, GORASP1, WNK1, NFKBIA, PGA5

Caption: Hypothalamic kisspeptin alleviates myasthenia gravis by regulating Th1/Th17/Treg balance through inhibition of NF-κB signaling pathway
Paper: Hypothalamic kisspeptin alleviates myasthenia gravis by regulating Th1/Th17/Treg balance through Inhibition of NF-κB signaling pathway. Dan Lu, et al. J Neuroinflammation. 2025;22(NA). PMC12172211, F8
Pathway figure: Hypothalamic kisspeptin alleviates myasthenia gravis by regulating Th1/Th17/Treg balance through Inhibition of NFKB signaling pathway
